A glycan

Properties:
- Mass: 1535.3
- Composition: (GlcA)4 (GlcNAc)4

Name of this glycan: (GlcA)4 (GlcNAc)4
KEGG glycan G01894
